Regulon: Zur regulon
Species: Oceanobacter sp. RED65
Database: RegPrecise 3
Biological process: Zinc homeostasis
Effector: Zinc ion, (Zn2+)
Regulator family: FUR
Regulator locus tag: RED65_11929
Regulog: Zur - Oceanospirillales/Alteromonadales
Regulator type: Transcription factor
Regulation mode: repressor
Size: 1 genes in 1 operons
Method: comparative genomics reconstruction; positions are relative to the first gene's start codon

Regulated operons:
- PF08856. Sites: CAAAAGATATAATATATCATATC at -52 (score 5.4); GATATAATATATCATATCTTTTA at -47 (score 5). Genes: PF08856 (RED65_11939): hypothetical protein.
